MNXR185800: reaction in the MetaNetX namespace

Reaction: 1-tetradecanoyl-sn-glycerol 3-phosphate + O-(S-tetradecanoylpantetheine-4'-phosphoryl)-L-serine residue = 1,2-ditetradecanoyl-sn-glycero-3-phosphate + ACP
Not balanced or not checked.
Compounds:
- 1-tetradecanoyl-sn-glycerol 3-phosphate (MNXM1371573; chebi:72683), C17H33O7P, charge -2, SMILES CCCCCCCCCCCCCC(=O)OC[C@@H](O)COP(=O)([O-])[O-]
- O-(S-tetradecanoylpantetheine-4'-phosphoryl)-L-serine residue (MNXM728549; chebi:78477), C28H51N3O9PS*2, charge -1, SMILES [*]N[C@@H](COP(=O)([O-])OCC(C)(C)[C@@H](O)C(=O)NCCC(=O)NCCSC(=O)CCCCCCCCCCCCC)C([*])=O
- 1,2-ditetradecanoyl-sn-glycero-3-phosphate (MNXM737415; chebi:83550), C31H59O8P, charge -2, SMILES CCCCCCCCCCCCCC(=O)OC[C@H](COP(=O)([O-])[O-])OC(=O)CCCCCCCCCCCCC
- ACP (MNXM740696; seedM:cpd11493)

The same reaction in each source database:
- ModelSEED rxn44571: 1-tetradecanoyl-sn-glycerol 3-phosphate + Myristoyl-ACPs = ACP + dimyristoyl phosphatidate
